Pathway figure: Genetic model showing the location of LNP in the nodulation signaling pathway in root hairs
Paper: Rhizobial and Mycorrhizal Symbioses in Lotus japonicus Require Lectin Nucleotide Phosphohydrolase, Which Acts Upstream of Calcium Signaling. Nicholas J. Roberts, et al. Plant Physiol. 2013 Jan;161(1):556-567. PMC3532285, F8

Caption: Genetic model showing the location of LNP in the nodulation signaling pathway in root hairs. Based on the lack of Nod factor-induced calcium influx in the LNP antisense line and the retention of root hair deformation by Nod factor and M. loti, LNP is proposed to act upstream of SYMRK (mutation of SYMRK did not block calcium influx) but downstream of the Nod factor receptors NFR1 and NFR5, possibly influencing their output. TFs, Transcription factors. The model is modified from that described previously (); the ion channel genes are CASTOR and POLLUX, and the nucleoporin genes are NUP133, NUP8, and NENA, as described in the text. The solid lines indicate the proposed genetic pathway, and the broken lines show the induced phenotypes.
